Pathway figure: Neurology of mTOR
Paper: The Neurology of mTOR. Jonathan O. Lipton, et al. Neuron. ;84(2):275-291. PMC4223653, Figure 2
Candidate Homo sapiens genes, from OCR of the figure and alias matching: EGF, IGF1, BDNF, PTEN, NF1, PDK1, GSK3B, TSC2, TBC1D7, TSC1, RHEB, ULK1, ATG13

Caption: The mTOR complexes integrate signals from nutrients, growth factors, cytokines, and various intracellular influences to elicit a variety of crucial cellular responses. While there are thousands of mTOR substrates, those that have been best characterized in the regulation of crucial cellular processes such as protein synthesis and autophagy are depicted. Abbreviations not found in text include: RTKs = receptor tyrosine kinases; TrkB = tyrosine receptor kinase B, the receptor for BDNF (brain-derived neurotrophic factor); mGluRs = metabotropic glutamate receptors; NMDA-R = N-methyl-D-aspartate receptor; PGC-1α (Peroxisome proliferator-activated receptor gamma coactivator 1-alpha).
